Reduced, Food storage
Key event 561, AOP-Wiki

Level of organisation: Population
Component: process feeding behavior (NBO:0000079), action decreased
Upstream events: Abnormal, Roll change within caste
Downstream events: impaired, Larval development

Part of:
- Decrease Glucose oxidase activity contributes to reduction of antiseptic in food and leads to colony loss/failure (AOP 86, as key event)